TIF11 (SGD:S000004873)
Organism: Saccharomyces cerevisiae S288C
Type: Gene Ontology causal activity model

Annotated activities:
- TIF11 has double-stranded RNA binding [direct assay: PMID 17673174]
- TIF11 acts in formation of translation preinitiation complex [direct assay: PMID 17434125]
- TIF11 acts in formation of translation initiation ternary complex [mutant phenotype: PMID 20048003]
- TIF11 acts in formation of cytoplasmic translation initiation complex [mutant phenotype: PMID 20048003]
- TIF11 acts in translation reinitiation [mutant phenotype: PMID 20048003]
- TIF11 has ribosomal small subunit binding [direct assay: PMID 17434125]
- TIF11 has translation initiation factor activity [direct assay: PMID 12008673]
- TIF11 has translation initiation factor binding; input TIF5 [direct assay: PMID 16380131]
- TIF11 has translation initiation factor binding [direct assay: PMID 10982835]
Other statements:
- TIF11 (located in cytoplasmic stress granule) [high throughput direct assay: PMID 26777405]
- TIF11 (part of eukaryotic 43S preinitiation complex) [direct assay: PMID 16380131]
- TIF11 (part of eukaryotic 48S preinitiation complex) [direct assay: PMID 17242201]